Curated chemical-gene interactions, Comparative Toxicogenomics Database
Organism: Oryctolagus cuniculus

The compound results in decreased activity of protein:
- RYR3 (PMID 11278295)

Compound: azumolene (MeSH C061387)
